A human disease entry

Genes:
  MYH2 (myosin heavy chain 2)

The disease described above: Inclusion body myopathy 3
KEGG disease H01229
Category: Nervous system disease; Musculoskeletal disease

Inclusion body myopathy 3 (IBM3) is an autosomal dominant myopathy associated with a heterozygous missense mutation in the myosin heavy chain (MyHC) IIa gene (MYH2), changing the highly conserved and negatively charged glutamate at position 706 to the positively charged lysine (E706K). This region is important for myosin functioning during muscle contraction, because it undergoes conformational changes during adenosine triphosphate (ATP) hydrolysis. Clinical characteristics include congenital joint contractures, a progressive course in adulthood, and external ophthalmoplegia.

Parent group:
  Congenital myopathy

Classification:
  Human diseases in ICD-11 classification > 04 Diseases of the immune system > Nonorgan specific systemic autoimmune disorders > 4A41  Idiopathic inflammatory myopathy

Cross-references:
  ICD-11: 4A41.2
  MeSH: C565311
  OMIM: 605637

References:
  Tajsharghi H et al. Myosin heavy chain IIa gene mutation E706K is pathogenic and its expression increases with age. Neurology 58:780-6 (2002) doi:10.1212/WNL.58.5.780
  Oldfors A. Hereditary myosin myopathies. Neuromuscul Disord 17:355-67 (2007) doi:10.1016/j.nmd.2007.02.008
